MNXR178966: TRANS-RXNAVI-26732.ce.brachyexp.CPD-1244_CPD-1244

Reaction: alpha-maltose 6'-phosphate (MNXM1104316) [side 1] + H(+) (MNXM1) [side 1] + ADP (MNXM40333) [side 1] + phosphate (MNXM9) [side 1] = alpha-maltose 6'-phosphate (MNXM1104316) [side 2] + ATP (MNXM3) [side 1] + H2O (WATER) [side 1]
Mass and charge balanced. Transport between compartments.
Compounds:
- alpha-maltose 6'-phosphate (MNXM1104316; chebi:57478), C12H21O14P, charge -2, SMILES O=P([O-])([O-])OC[C@H]1O[C@H](O[C@H]2[C@H](O)[C@@H](O)[C@@H](O)O[C@@H]2CO)[C@H](O)[C@@H](O)[C@@H]1O
- H(+) (MNXM1; mnx:PROTON), H, charge 1, SMILES [H+]
- ADP (MNXM40333; chebi:456216), C10H12N5O10P2, charge -3, SMILES NC1=NC=NC2=C1N=CN2[C@@H]1O[C@H](COP(=O)([O-])OP(=O)([O-])[O-])[C@@H](O)[C@H]1O
- phosphate (MNXM9; chebi:43474), HO4P, charge -2, SMILES [H]OP(=O)([O-])[O-]
- ATP (MNXM3; chebi:30616), C10H12N5O13P3, charge -4, SMILES NC1=NC=NC2=C1N=CN2[C@@H]1O[C@H](COP(=O)([O-])OP(=O)([O-])OP(=O)([O-])[O-])[C@@H](O)[C@H]1O
- H2O (WATER; mnx:WATER), H2O, charge 0, SMILES [H]O[H]

The same reaction in each source database:
- ModelSEED rxn29746 (TRANS-RXNAVI-26732.ce.brachyexp.CPD-1244_CPD-1244): H2O [inside] + ATP [inside] + maltose-6-phosphate [outside] = ADP [inside] + Phosphate [inside] + H+ [inside] + maltose-6-phosphate [inside]
